Pathway figure: Distribution of Actinidia ESTs in three ascorbic acid biosynthetic pathways
Paper: Analysis of expressed sequence tags from Actinidia: applications of a cross species EST database for gene discovery in the areas of flavor, health, color and ripening. Ross N Crowhurst, et al. BMC Genomics. 2008;9:351-351. PMC2515324, F9

Caption: Distribution of Actinidia ESTs in three ascorbic acid biosynthetic pathways. Previously published sequences in GenBank belonging to the three known ascorbic acid biosynthetic pathways in plants [] were used to identify genes in the Actinidia EST database using BLAST searches. The number of ESTs found in the Actinidia EST database for each step of each pathway is shown. Steps where no ESTs are noted have not had genes identified.
